DEGs mapped on plant hormone signal transduction pathway
Comparative Transcriptome Analysis between a Resistant and a Susceptible Wild Tomato Accession in Response to Phytophthora parasitica. Zunaira Afzal Naveed, et al. Int J Mol Sci. 2018 Dec;19(12):3735. PMC6320849, F9

DEGs mapped on plant hormone signal transduction pathway. Each box depicts DEGs from four treatments vs. control comparisons thus divided into four segments, the left half represents Sp-R treatment vs. control with first segment (left) 24 hpi and second 48 hpi. The right half depicts Sp-S treatment vs. control with first segment (left) 24 hpi and second (right) 48 hpi. White box or no color fill means no DEG was assigned to that KO term. Color gradient represents log2 fold ratios with red representing upregulation and blue representing downregulation in treatments vs. mock samples. White segment in between colors means that term was not differentially expressed in the respective comparison.
